Olfr173 (MGI:MGI:3030007)
GO-CAM causal activity model. Organism: Mus musculus.

Annotated activities:
- Or5k1 acts causally upstream of or within sensory perception of smell [sequence alignment: PMID 14611657]
- Or5k1 acts causally upstream of or within G protein-coupled receptor signaling pathway [sequence alignment: PMID 14611657]
- Or5k1 has olfactory receptor activity [sequence alignment: PMID 14611657]
Other statements:
- Or5k1 (located in membrane) [sequence alignment: PMID 14611657]